Schematic illustration showing the interactions between YAP1 and HBEGF, gonadotropin signaling transduction, and TGFB signaling pathways in regulating granulosa cell (GC) proliferation and differentiation and, thereby, follicle development
Timely expression and activation of YAP1 in granulosa cells is essential for ovarian follicle development. Xiangmin Lv, et al. FASEB J. 2019 Sep;33(9):10049-10064. PMC6704445, F9

A schematic illustration showing the interactions between YAP1 and HBEGF, gonadotropin signaling transduction, and TGF-β signaling pathways in regulating granulosa cell (GC) proliferation and differentiation and, thereby, follicle development. In the growing follicle, YAP1 and HBEGF form a feedforward loop to drive GC proliferation. Activation of gonadotropin signaling triggers the Hippo pathway and phosphorylates YAP1, leading to differentiation of GCs. YAP1 activity is also essential for appropriate TGF-β signal transduction in GCs, which is critical for follicle development and oocyte maturation. Therefore, our study suggests that timely expression and activation of YAP1 is essential for GC function and ovarian follicle development.

Possible Homo sapiens genes, matched automatically to the figure's text: HBEGF, YAP1, TGFB1, TGFB2, TGFB3
